Organism: Homo sapiens
Location: Cell membrane; Multi-pass membrane protein
General function: Involved in G-protein coupled receptor protein signaling pathway
Specific function: This is one of the several different receptors for 5- hydroxytryptamine (serotonin), a biogenic hormone that functions as a neurotransmitter, a hormone, and a mitogen. The activity of this receptor is mediated by G proteins
Domains: 7tm_1 (PF00001)

Associated metabolites:
Serotonin

Gene Ontology:
Component: integral to membrane; intrinsic to membrane; membrane part; cell part
Process: signaling pathway; cell surface receptor linked signaling pathway; g-protein coupled receptor protein signaling pathway; signaling

References:
PMID 15489334, PMID 16959974, PMID 7988681

Protein: 5-hydroxytryptamine receptor 5A (gene HTR5A, UniProt P47898, HMDBP10859, locus 7q36.1); also called 5-HT-5, 5-HT-5A, 5-HT5A, Serotonin receptor 5A